Organism: Erwinia carotovora subsp. atroseptica SCRI1043
Source: RegPrecise 3
Regulator type: Transcription factor
Size: 3 genes in 2 operons
Method: comparative genomics reconstruction; positions are relative to the first gene's start codon

Regulated operons:
- PF01168-glyA. Site: AATTGGTCTG-(13)-AAATGGTGGG-(6)-CCGGCTATTT at -105 (score 14.1). Genes: PF01168 (ECA4047): PLP-binding protein involved in PLP homeostasis; glyA (ECA4046): Serine hydroxymethyltransferase (EC 2.1.2.1).
- PF00583. Site: AATTGGTCTG-(13)-AAGTGGAGGG-(6)-CCGTCTATTT at -112 (score 13.5). Genes: PF00583 (ECA3692): GCN5-related N-acetyltransferase (GNAT) domain.

Regulon: PdxR regulon
Biological process: Pyridoxine/pyridoxal homeostasis
Regulator family: GntR/MocR
Regulator locus tag: ECA4048
Regulog: PdxR - Enterobacteriales
